N-acetylbialaphos amidohydrolase
KEGG reaction R08876

Equation:
N-Acetylbialaphos + H2O <=> Bialaphos + Acetate

Compounds:
- H2O (C00001, H2O)
- Acetate (C00033, C2H4O2)
- Bialaphos (C06457, C11H22N3O6P)
- N-Acetylbialaphos (C17951, C13H24N3O7P)

Substrate-product pairs:
- Bialaphos / N-Acetylbialaphos (RC00064)
- Acetate / N-Acetylbialaphos (RC00300)

Pathways:
- Phosphonate and phosphinate metabolism (map00440)
- Biosynthesis of secondary metabolites (map01110)

Orthologs:
- phosphinothricin tripeptide acetyl hydrolase (dea, K12915)

Comment:
- deacetylase
